EC 3.4.11.16: Xaa-Trp aminopeptidase (BRENDA)
Reaction: Release of a variety of N-terminal residues (especially glutamate and leucine) from peptides, provided tryptophan (or at least phenylalanine or tyrosine) is the penultimate residue. Also acts on Glu-/-Trp, Leu-/-Trp and a number of other dipeptides
Class: Hydrolases > Acting on peptide bonds (peptidases) > Aminopeptidases
Synonyms: aminopeptidase W, aminopeptidase X-Trp

Gee, N.S.; Kenny, A.J. Proteins of the kidney microvillar membrane. Enzymic and molecular properties of aminopeptidase W (1987), Biochem. J., 246, 97-102.
Organisms: Sus scrofa
Natural substrates and products: Peptides + H2O => ? (involved in intestinal digestion of small, pre-digested peptide fragments)
Substrates and products: Ala-Trp + H2O => Ala + Trp; Arg-Trp + H2O => Arg + Trp; Asp-Phe + H2O => Asp + Phe; Glu-Trp + H2O => Glu + Trp; Glu-Tyr + H2O => Glu + Tyr; Gly-Trp + H2O => Gly + Trp; Gly-Tyr + H2O => Gly + Tyr; Ile-Phe + H2O => Ile + Phe; Ile-Trp + H2O => Ile + Trp; Leu-Phe + H2O => Leu + Phe; Leu-Trp + H2O => Leu + Trp; Leu-Tyr + H2O => Leu + Tyr; Phe-Phe + H2O => Phe + Phe; Phe-Trp + H2O => Phe + Trp; Phe-Tyr + H2O => Phe + Tyr; Pro-Trp + H2O => Pro + Trp; Trp-Phe + H2O => Trp + Phe; Trp-Trp + H2O => Trp + Trp; Tyr-Leu + H2O => Tyr + Leu; Tyr-Phe + H2O => Tyr + Phe; Val-Trp + H2O => Val + Trp
Metals and ions: Zn2+ (1.2 mol zinc per mol enzyme, probably involved in catalysis)
Inhibitors (-): 2-mercaptoethanol (50% inhibition at 0.6 mM); amastatin (50% inhibition at 0.002 mM); bestatin (50% inhibition at 0.006 mM); captopril (50% inhibition at 0.3 mM); Co2+ (65-90% inhibition at 1 mM); Cu2+ (65-90% inhibition at 1 mM); dithiothreitol (50% inhibition at 0.1 mM); many group-specific inhibitors for cysteine proteases have no effect; Ni2+ (25% inhibition at 1 mM); phosphate; Zn2+ (65-90% inhibition at 1 mM, reactivated at 10 mM EDTA)
KM: 0.488 mM for Leu-Trp; 0.568 mM for Glu-Trp; 0.625 mM for Ala-Trp; 1.7 mM for Pro-Trp; 1.757 mM for Gly-Trp
kcat: 29.6 s-1 for Pro-Trp; 38.5 s-1 for Ala-Trp; 92.6 s-1 for Leu-Trp; 113 s-1 for Glu-Trp; 127 s-1 for Gly-Trp
Specific activity: activity highly buffer-dependent, optimal in 100 mM Tris-HCl
Localisation: microvillus
Source tissue: intestine; kidney
Post-translational modification: glycoprotein (31% carbohydrates)
pH optimum: 8
Names used: aminopeptidase W

Gee, N.S.; Kenny, A.J. Aminopeptidase W: a new brush-border hydrolase identified by a monoclonal antibody (1986), Biochem. Soc. Trans., 14, 76-77.
Organisms: Sus scrofa
Protein: antibody studies
Natural substrates and products: Peptides + H2O => ?
Substrates and products: Glu-Trp + H2O => Glu + Trp; Gly-Trp + H2O => Gly + Trp; Leu-enkephalin + H2O => Leu + enkephalin (low activity); Leu-Trp + H2O => Leu + Trp; Leu-Trp-Leu + H2O => Leu + Trp-Leu; Leu-Trp-Met-Arg + H2O => Leu + Trp-Met-Arg
Localisation: microvillus
Source tissue: duodenal mucosa (4% of activity of renal cortex); ileal mucosa (162% of activity of renal cortex); intestine; jejunum (72% of activity of renal cortex); kidney (renal cortex)
Molecular weight: 130000 Da (SDS-PAGE)

Gee, N.S.; Kenny, A.J. Proteins of the kidney microvillar membrane. The 130 kDa protein in pig kidney, recognized by monoclonal antibody GK5C1, is an ectoenzyme with aminopeptidase activity (1985), Biochem. J., 230, 753-764.
Organisms: Sus scrofa
Natural substrates and products: Peptides + H2O => ?
Substrates and products: Leu-Trp + H2O => Leu + Trp; Leu-Trp-Leu + H2O => Leu + Trp-Leu; Leu-Trp-Met-Arg + H2O => Leu + Trp-Met-Arg
Specific activity: 68050 µmol/min/mg
Localisation: microvillus (reconstituted into microvillar liposomes)
Source tissue: intestine; kidney
Post-translational modification: glycoprotein
Subunits: dimer, ultrastructural study, uncertain
Molecular weight: 130000 Da (SDS-PAGE)
pH optimum: 7.5 (substrate Leu-Trp)
pH range: 6-10 (substrate Leu-Trp)

Howell, S.; Brewis, I.A.; Hooper, N.M.; Kenny, A.J.; Turner, A.J. Mosaic expression of membrane peptidases by confluent cultures of Caco-2 cells (1993), FEBS Lett., 317, 109-112.
Organisms: Homo sapiens
Localisation: cell surface (cells expressing the enzyme intracellularly do not necessarily express it at the surface); intracellular (cells expressing the enzyme intracellularly do not necessarily express it at the surface)
Source tissue: Caco-2 cell
Application: medicine (model system for enterocytic differentiation, but caution necessary because of inhomogenities concerning enzyme expression within cell lines)

Howell, S.; Kenny, A.J.; Turner, J. A survey of membrane peptidases in two human colonic cell lines, Caco-2 and HTZ-29 (1992), Biochem. J., 284, 595-601.
Organisms: Homo sapiens
Natural substrates and products: Peptides + H2O => ? (time course of activity during cell growth and proliferation)
Substrates and products: Glu-Trp + H2O => Glu + Trp
Specific activity: time course of activity during cell growth and proliferation
Localisation: microvillus
Source tissue: Caco-2 cell (expressed both in undifferentiated and differentiated cell lines); HT-29 cell (expressed both in undifferentiated and differentiated cell lines)

Tieku, S.; Hooper, M. Inhibition of aminopeptidases N, A, and W (1992), Biochem. Pharmacol., 44, 1725-1730.
Organisms: Homo sapiens, Sus scrofa
Inhibitors (-): amastatin (100% inhibition at 0.1 mM) [Sus scrofa]; arphamenine A (50% inhibition at 0.1 mM) [Sus scrofa]; Arphamenine B (7% inhibition at 0.1 mM) [Sus scrofa]; bestatin (some of the observed chemotherapeutic actions of bestatin may be due to inhibition of enzyme) [Homo sapiens]; bestatin (89% inhibition at 0.1 mM) [Sus scrofa]; captopril (56% inhibition at 0.1 mM) [Sus scrofa]; cilazaprilat (27% inhibition at 0.1 mM) [Sus scrofa]; lisinopril (28% inhibition at 0.1 mM) [Sus scrofa]; pentoprilat (27% inhibition at 0.1 mM) [Sus scrofa]; probestin (% inhibition at 0.1 mM) [Sus scrofa]; rentiapril (100% inhibition at 0.1 mM) [Sus scrofa]; spiraprilat (28% inhibition at 0.1 mM) [Sus scrofa]; zofenoprilat (82% inhibition at 0.1 mM) [Sus scrofa]
Source tissue: kidney [Sus scrofa]
Application: medicine (chemotherapeutic target, involved in heart disease, metastasis, inflammation) [Homo sapiens]

Tieku, S.; Hooper, N.M. Inhibitor profile of porcine aminopeptidase W (1993), Biochem. Soc. Trans., 21, 250S.
Organisms: Homo sapiens, Sus scrofa
Inhibitors (-): amastatin (50% inhibition at 0.00158 mM) [Sus scrofa]; bestatin [Homo sapiens]; bestatin (50% inhibition at 0.0079 mM) [Sus scrofa]; overlap of inhibitory effects of typical aminopeptidase inhibitors with other enzymes [Sus scrofa]; probestin (50% inhibition at 0.005 mM) [Sus scrofa]; rentiapril (50% inhibition at 0.0016 mM) [Sus scrofa]; zofenoprilat (50% inhibition at 0.018 mM) [Sus scrofa]
Source tissue: peripheral nervous system [Homo sapiens]
pH optimum: 7.4 (assay at) [Sus scrofa]
Temperature optimum: 37 °C (assay at) [Homo sapiens, Sus scrofa]
Application: medicine (chemotherapeutic target, involved in heart disease, metastasis, inflammation) [Homo sapiens]

Hooper, N.M.; Hesp, R.J.; Tieku, S. Metabolism of aspartame by human and pig intestinal microvillar peptidases (1994), Biochem. J., 298, 635-639.
Organisms: Homo sapiens, Sus scrofa
Natural substrates and products: Peptides + H2O => ? [Sus scrofa]; Peptides + H2O => ? (involved in intestinal breakdown and uptake of aspartame) [Homo sapiens]
Substrates and products: alpha-Asp-Phe + H2O => Asp + Phe [Homo sapiens, Sus scrofa]; alpha-Asp-Phe-Met + H2O => Asp + Phe-Met [Homo sapiens, Sus scrofa]; alpha-Asp-Phe-NH2 + H2O => Asp + Phe-NH2 [Homo sapiens, Sus scrofa]; aspartame + H2O -> ? [Sus scrofa]
KM: 3.11 mM for alpha-Asp-Phe [Sus scrofa]; 4.96 mM for Aspartame [Sus scrofa]; 7.48 mM for alpha-Asp-Phe-NH2 [Sus scrofa]
kcat: 117 s-1 for alpha-Asp-Phe [Sus scrofa]; 230 s-1 for alpha-Asp-Phe-NH2 [Sus scrofa]; 238 s-1 for Aspartame [Sus scrofa]
Specific activity: 13-16 µmol/min/mg (substrate-dependent) [Sus scrofa]
Source tissue: duodenal mucosa [Homo sapiens, Sus scrofa]; ileal mucosa (no activity) [Homo sapiens]; intestine [Homo sapiens, Sus scrofa]; jejunum [Sus scrofa]; jejunum (75% of activity of human duodenal mucosa) [Homo sapiens]
pH optimum: 7 (assay at) [Homo sapiens, Sus scrofa]
Temperature optimum: 37 °C (assay at) [Homo sapiens, Sus scrofa]

Hooper, N.M. X-Trp aminopeptidase (2004), Handbook of Proteolytic Enzymes (Barrett, A.J., Rawlings, N.D., Woessner, J.F., eds), 2nd. ed., 1013-1014.
Organisms: Sus scrofa
Natural substrates and products: may be involved in neuropeptide metabolism, may play a minor role in the intestinal metabolism of the artificial sweetener aspartame
Substrates and products: Asp-Phe-NH2 + H2O -> Asp + Phe-NH2; Glu-Trp + H2O -> Glu + Trp; the enzyme cleaves Leu-/-Trp, it prefers short peptides with an aromatic residue in the P1' position, with Glu-/-Trp being the best substrate. Dipeptides with Trp, Phe or Tr in the P1' position are rapidly hydrolyzed. The requirement in the P1 position is no stringent. Te enzyme does not hydrolyze N-blocked peptides
Metals and ions: Zn (the enzyme contains 1.2 atoms of zinc per subunit)
Inhibitors (-): amastatin; bestatin; phosphate; probestin; rentiapril (the enzyme has an overlapping substrate specificity and inhibitor profile with the related mammalian membrane-bound zinc aminopeptidases membrane alanyl aminopeptidase (EC 3.4.11.2) and glutamyl aminopeptidase (EC 3.4.11.16), but can be distinguished from them by its inhibition by rentiopril and zofenoprilat); zofenoprilat (the enzyme has an overlapping substrate specificity and inhibitor profile with the related mammalian membrane-bound zinc aminopeptidases membrane alanyl aminopeptidase (EC 3.4.11.2) and glutamyl aminopeptidase (EC 3.4.11.16), but can be distinguished from them by its inhibition by rentiopril and zofenoprilat)
Localisation: membrane (integral membrane protein, microvillar membrane)
Source tissue: intestine; kidney (proximal tubule); neuron (myelinated and unmyelinated neurons of the peripheral nervous system)
Post-translational modification: glycoprotein
Molecular weight: 130000 Da
pH optimum: 8